MNXR131960: reaction in the MetaNetX namespace

Reaction: Hsp104 (MNXM164834) + ATP (MNXM3) = ATP-Hsp104 (MNXM167141)
Not balanced or not checked.

The same reaction in each source database:
- SABIO-RK 13340: ATP + Hsp104 = ATP-Hsp104
